Variant: FLNA gain-of-function mutation
KEGG variant 2316v2, Homo sapiens
Type: Gain of function
Gene: FLNA  filamin-A isoform 2

Variations
- mutations; OmimVar: 300017

Networks
- Integrin signaling (nt06548)

Diseases
- Fronto-otopalatodigital syndromes (H00456)
- Frontometaphyseal dysplasia (H02227)

References
- Robertson SP et al. Localized mutations in the gene encoding the cytoskeletal protein filamin A cause diverse malformations in humans. Nat Genet 33:487-91 (2003) PMID:12612583
